gas vesicle structural protein
KEGG ortholog K23262
Symbol: gvpA

Functional classification
- KEGG Orthology (KO) > Not Included in Pathway or Brite > Unclassified: signaling and cellular processes > Structural proteins

References
- Surek B et al. Evidence for two different gas vesicle proteins and genes in Halobacterium halobium. J Bacteriol 170:1746-51 (1988) PMID:3350789
- Strunk T et al. Structural model of the gas vesicle protein GvpA and analysis of GvpA mutants in vivo. Mol Microbiol 81:56-68 (2011) PMID:21542854
- DasSarma S et al. A plasmid-encoded gas vesicle protein gene in a halophilic archaebacterium. Mol Microbiol 1:365-70 (1987) PMID:3448465
